3D printing process, self‐healing mechanism, and 3D‐printed self‐healing robots
Self‐Healing and Reprocessable Soft Robots Using 3D Digital Light Printing. Chenggang Yuan, et al. Adv Sci (Weinh). 2026 Jan;13(2). PMC12786329, F1

3D printing process, self‐healing mechanism, and 3D‐printed self‐healing robots. A) Reaction scheme of one‐pot one‐step crosslinker synthesis. Amine and acetoacetate condense to produce a vinylogous urethane moiety. R indicates the poly(propylene glycol), PPG, polymer backbone. B) Vat photopolymerization 3D printing process, where the vinylogous urethane‐modified polypropylene glycol (mPPG) crosslinker and photoinitiator (IBPO) are mixed with two monomers (EGMEA/IBOA = 1/1 molar ratio) and polymerized and printed onto the printing head layer‐by‐layer under UV wavelength λ = 405 nm. C) Dynamic bond exchange and self‐healing mechanism. Vinylogous urethane transamination pathways: protic iminium pathway or aprotic Michael‐type pathway.[ 40 ]

Automatic matches of the figure's words to Homo sapiens gene names (unchecked): SRGN, BPIFA4P, TRIB3, SMIM10L2A, TNFSF14
